Curated chemical-gene interactions, Comparative Toxicogenomics Database
Organism: organism not stated

The compound results in increased activity of protein:
- SIRT6 (PMID 31822559)

Interactions in context:
- [benzylphosphonic acid analog results in decreased activity of ENPP2 protein] which results in decreased abundance of the compound (PMID 21465666)
- ENPP2 protein results in increased chemical synthesis of the compound (PMID 19014389, 21615078, 26071407)
- [ENPP2 protein results in increased metabolism of Lysophosphatidylcholines] which results in increased chemical synthesis of the compound (PMID 24747415, 26037280)
- the compound analog binds to and results in increased activity of PPARG protein (PMID 16321982)

Effects on cell and tissue processes:
- the compound results in increased cell migration (PMID 21615078)
- the compound results in increased cell population proliferation (PMID 16809448, 21615078)

Compound: lysophosphatidic acid (MeSH C032881)
